(5Z,9E,14Z)-(11S,12S)-11,12-Epoxy-8-hydroxyeicosa-5,9,14-trienoic acid (cpd30748) in ModelSEED biochemistry

formula C20H31O4, charge -1, mass 336.0; SMILES CCCCC/C=C\C[C@@H]1O[C@H]1/C=C/C(O)C/C=C\CCCC(=O)[O-]; InChIKey SGTUOBURCVMACZ-SEVPPISGSA-M

Synonyms: (5Z,8R,9E)-8-hydroxy-10-{(2S,3S)-3-[(2Z)-oct-2-en-1-yl]oxiran-2-yl}deca-5,9-dienoate; (5Z,9E)-8-hydroxy-10-{(2S,3S)-3-[(2Z)-oct-2-en-1-yl]oxiran-2-yl}deca-5,9-dienoate; (5Z,9E,14Z)-(11S,12S)-11,12-Epoxy-8-hydroxyeicosa-5,9,14-trienoate; (5Z,9E,14Z)-(11S,12S)-11,12-Epoxy-8-hydroxyicosa-5,9,14-trienoic acid; (5Z,9E,14Z)-(8R,11S,12S)-11,12-epoxy-8-hydroxyeicosa-5,9,14-trienoate; (5Z,9E,14Z)-(8R,11S,12S)-11,12-epoxy-8-hydroxyicosa-5,9,14-trienoate; (8R)-hydroxy-(11S,12S)-epoxy-(5Z,9E,14Z)-eicosatrienoate; (8R)-hydroxy-(11S,12S)-epoxyeicosa-(5Z,9E,14Z)-trienoate

KEGG C14808; MetaCyc CPD-11568; ChEBI 132127, 75233

Formed in:
- 12(S)-HPETE <=> (5Z,9E,14Z)-(11S,12S)-11,12-Epoxy-8-hydroxyeicosa-5,9,14-trienoic acid (rxn39786, EC 5.4.4.7)
- 12(R)-HPETE <=> (5Z,9E,14Z)-(11S,12S)-11,12-Epoxy-8-hydroxyeicosa-5,9,14-trienoic acid (rxn60319)
Consumed in:
- H2O + (5Z,9E,14Z)-(11S,12S)-11,12-Epoxy-8-hydroxyeicosa-5,9,14-trienoic acid <=> (5Z,9E,14Z)-(11R,12S)-8,11,12-Trihydroxyeicosa-5,9,14-trienoic acid (rxn35582, EC 3.3.2.7)